Organism: Homo sapiens
Source: CollecTRI2
Regulator class: candidate transcription cofactor
Content: signed links from curated resources and from text mining of abstracts (ExTRI2); counts in brackets are statements of an increase or a decrease

Targets with no sign in the literature, given a positive sign by the database's default rules (2):
- AKT3 (AKT serine/threonine kinase 3): ExTRI2; PMID 30936989
- LHX2 (LIM homeobox 2): ExTRI2; PMID 16431949

Regulator: YLPM1 (YLP motif containing 1)
